Reaction: NAD+ + (R)-1,2,4-Butanetriol <-> Unknown + NADH + H+ (SABIO-RK)

Ovis aries: L-iditol 2-dehydrogenase (EC 1.1.1.14), SORD (P07846). Source: Substrate specificity of sheep liver sorbitol dehydrogenase (PMID 9461546).
  - (R)-1,2,4-Butanetriol + NAD+ => NADH + H+ + Unknown; tissue liver; pH 7.4, 23.5 °C; kcat/Km((R)-1,2,4-Butanetriol) 1e+05 M^-1 s^-1, concentration((R)-1,2,4-Butanetriol) 0.0024 to 0.07 M, concentration(NAD+) 0.001 M, kcat 1.4 s^-1, Km((R)-1,2,4-Butanetriol) 0.014 M
  - NAD+ + (R)-1,2,4-Butanetriol => Unknown + NADH + H+; tissue liver; pH 9.9, 23.5 °C; Km((R)-1,2,4-Butanetriol) 0.026 M, kcat/Km((R)-1,2,4-Butanetriol) 2.88e+05 M^-1 s^-1, concentration(NAD+) 0.001 M, kcat 7.5 s^-1